Vitamin compounds metabolism in Lacticaseibacillus casei BL23
Subsystem of Koduru2022 - Lactobacillus casei BL23 (BioModels MODEL2210190002), a genome-scale metabolic model of Lacticaseibacillus casei BL23. It holds 90 reactions and 59 genes.

- Chorismate + L-Glutamine → 4-amino-4-deoxychorismate + L-Glutamate in the cytoplasm. 4-amino-4-deoxychorismate synthase (EC 2.6.1.85), encoded by COBRAProtein64 [LCABL_RS11745].
- 4-amino-4-deoxychorismate → 4-Aminobenzoate + H+ + Pyruvate in the cytoplasm. 4-aminobenzoate synthase (EC 4.1.3.38), encoded by COBRAProtein63 [LCABL_RS09225].
- H+ + 2 Pyruvate → (S)-2-Acetolactate + CO2 in the cytoplasm. acetolactate synthase (Also catalyzes ACHBS) (EC 4.1.3.18), encoded by COBRAProtein48 [LCABL_RS10065].
- ATP + Dihydropteroate + L-Glutamate → ADP + 7,8-Dihydrofolate + H+ + Phosphate in the cytoplasm. dihydrofolate synthase (EC 6.3.2.12), encoded by COBRAProtein175 [LCABL_RS07245].
- 7,8-Dihydrofolate + H+ + NADPH ⇌ NADP+ + 5,6,7,8-Tetrahydrofolate in the cytoplasm. dihydrofolate reductase (EC 1.5.1.3), encoded by COBRAProtein174 [LCABL_RS07855].
- 10-Formyltetrahydrofolate + 5-Amino-1-(5-Phospho-D-ribosyl)imidazole-4-carboxamide ⇌ 5-Formamido-1-(5-phospho-D-ribosyl)imidazole-4-carboxamide + 5,6,7,8-Tetrahydrofolate in the cytoplasm. phosphoribosylaminoimidazolecarboxamide formyltransferase (EC 2.1.2.3), encoded by COBRAProtein80 [LCABL_RS09605].
- ATP + Formate + 5,6,7,8-Tetrahydrofolate → 10-Formyltetrahydrofolate + ADP + Phosphate in the cytoplasm. formate-tetrahydrofolate ligase (EC 6.3.4.3), encoded by COBRAProtein204 [LCABL_RS08220].
- 10-Formyltetrahydrofolate + L-Methionyl-tRNA (Met) → N Formylmethionyl tRNA + 5,6,7,8-Tetrahydrofolate in the cytoplasm. Methionyl tRNA formyltransferase (EC 2.1.2.9), encoded by COBRAProtein208 [LCABL_RS08990].
- 10-Formyltetrahydrofolate + N1-(5-Phospho-D-ribosyl)glycinamide ⇌ N2-Formyl-N1-(5-phospho-D-ribosyl)glycinamide + H+ + 5,6,7,8-Tetrahydrofolate in the cytoplasm. phosphoribosylglycinamide formyltransferase (EC 2.1.2.2), encoded by COBRAProtein249 [LCABL_RS09610].
- N1-(5-Phospho-D-ribosyl)glycinamide + H2O + 5,10-Methenyltetrahydrofolate ⇌ N2-Formyl-N1-(5-phospho-D-ribosyl)glycinamide + 2 H+ + 5,6,7,8-Tetrahydrofolate in the cytoplasm. Phosphoribosylglycinamide formyltransferase (EC 2.1.2.2), encoded by COBRAProtein249 [LCABL_RS09610].
- L-Serine + 5,6,7,8-Tetrahydrofolate ⇌ Glycine + H2O + 5,10-Methylenetetrahydrofolate in the cytoplasm. glycine hydroxymethyltransferase (EC 2.1.2.1), encoded by COBRAProtein252 [LCABL_RS06765].
- Glycine + NAD+ + 5,6,7,8-Tetrahydrofolate ⇌ CO2 + 5,10-Methylenetetrahydrofolate + NADH + Ammonium in the cytoplasm. glycine synthase (EC 2.1.2.10), encoded by COBRAProtein55 [LCABL_RS07515].
- 5,10-Methylenetetrahydrofolate + NADP+ ⇌ 5,10-Methenyltetrahydrofolate + NADPH in the cytoplasm. methylenetetrahydrofolate dehydrogenase (NADP) (EC 1.5.1.5), encoded by COBRAProtein365 [LCABL_RS09060].
- H2O + 5,10-Methenyltetrahydrofolate ⇌ 10-Formyltetrahydrofolate + H+ in the cytoplasm. methenyltetrahydrofolate cyclohydrolase (EC 3.5.4.9), encoded by COBRAProtein365 [LCABL_RS09060].
- H2O + 5,10-Methenyltetrahydrofolate ⇌ 5-Formyltetrahydrofolate + H+ in the cytoplasm. S Aminomethyldihydrolipoylprotein 6S tetrahydrofolate aminomethyltransferase (ammonia forming) (EC 2.1.2.10), encoded by COBRAProtein249 [LCABL_RS09610].
- H+ + 5,10-Methylenetetrahydrofolate + NADH → 5-Methyltetrahydrofolate + NAD+ in the cytoplasm. 5,10-methylenetetrahydrofolate reductase (NADH) (EC 1.5.1.20), encoded by COBRAProtein368 [LCABL_RS03360].
- H+ + 5,10-Methylenetetrahydrofolate + NADPH → 5-Methyltetrahydrofolate + NADP+ in the cytoplasm. 5,10-methylenetetrahydrofolate reductase (NADH) (EC 1.5.1.20), encoded by COBRAProtein368 [LCABL_RS03360].
- 2 Reduced ferredoxin + 5,10-Methylenetetrahydrofolate → 5-Methyltetrahydrofolate + 2 Oxidized ferredoxin in the cytoplasm. 5,10-methylenetetrahydrofolate reductase (EC 1.5.7.1), encoded by COBRAProtein368 [LCABL_RS03360].
- 3-Methyl-2-oxobutanoate + H2O + 5,10-Methylenetetrahydrofolate ⇌ 2-Dehydropantoate + 5,6,7,8-Tetrahydrofolate in the cytoplasm. 3-methyl-2-oxobutanoate hydroxymethyltransferase (EC 2.1.2.11), encoded by COBRAProtein80 [LCABL_RS09605].
- 2-Dehydropantoate ⇌ 3-Methyl-2-oxobutanoate + Formaldehyde in the cytoplasm. 2 dehydropantoate formaldehyde lyase 3 methyl 2 oxobutanoate forming (EC 4.1.2.12), encoded by COBRAProtein80 [LCABL_RS09605].
- 2-Dehydropantoate + H+ + NADPH ⇌ NADP+ + (R)-Pantoate in the cytoplasm. 2 dehydropantoate 2 reductase (EC 1.1.1.169), encoded by COBRAProtein647 [LCABL_RS08130].
- ATP + L-Glutamate + 5,6,7,8-Tetrahydrofolate ⇌ ADP + H+ + Phosphate + thfglu in the cytoplasm. Tetrahydrofolate:L-glutamate gamma-ligase (ADP-forming) (EC 6.3.2.17), encoded by COBRAProtein175 [LCABL_RS07245].
- N-Formimidoyl-L-glutamate + H+ + 5,6,7,8-Tetrahydrofolate → 5-Formiminotetrahydrofolate + L-Glutamate in the cytoplasm. 5 Formiminotetrahydrofolate L glutamate N formiminotransferase (EC 2.1.2.5), encoded by COBRAProtein208 [LCABL_RS08990].
- Glycine + NAD+ + thglu3 ⇌ CO2 + mlthglu3 + NADH + Ammonium in the cytoplasm. glycine synthase (EC 2.1.2.10), encoded by COBRAProtein55 [LCABL_RS07515].
- mlthglu3 + NADP+ → methglu3 + NADPH in the cytoplasm. methylenefolylpolyglutamate dehydrogenase (NAD) (EC 1.5.1.5), encoded by COBRAProtein365 [LCABL_RS09060].
- H2O + methglu3 ⇌ 10fthglu3 + H+ in the cytoplasm. methenylfolylpolyglutamate cyclohydrolase (EC 3.5.4.9), encoded by COBRAProtein365 [LCABL_RS09060].
- L-Serine + thglu3 ⇌ Glycine + H2O + mlthglu3 in the cytoplasm. glycine hydroxymethyltransferase (EC 2.1.2.1), encoded by COBRAProtein252 [LCABL_RS06765].
- 2 Reduced ferredoxin + H+ + mlthglu3 → 5mthglu3 + 2 Oxidized ferredoxin in the cytoplasm. 5,10-methylenefolylpolyglutamate reductase (NADH), encoded by COBRAProtein368 [LCABL_RS03360].
- H+ + mlthglu3 + NADH → 5mthglu3 + NAD+ in the cytoplasm. 5,10-methylenefolylpolyglutamate reductase (NADH), encoded by COBRAProtein368 [LCABL_RS03360].
- 7,8-Dihydrofolate + NADP+ ⇌ Folate + NADPH in the cytoplasm. dihydrofolate reductase (EC 1.5.1.3), encoded by COBRAProtein174 [LCABL_RS07855].
- 5-amino-1-(5-phospho-D-ribosyl)imidazole + H2O → 4-Amino-5-hydroxymethyl-2-methylpyrimidine + Glycolaldehyde + 0.5 O2 + Phosphate in the cytoplasm. 4-amino-5-hydroxymethyl-2-methylpyrimidine synthetase, encoded by COBRAProtein79 [LCABL_RS05020].
- 4-Amino-5-hydroxymethyl-2-methylpyrimidine + ATP → 4-Amino-2-methyl-5-phosphomethylpyrimidine + ADP + H+ in the cytoplasm. hydroxymethylpyrimidine kinase (ATP) (EC 2.7.1.49), encoded by COBRAProtein321 [LCABL_RS03745].
- 4-Amino-2-methyl-5-phosphomethylpyrimidine + ATP → 2-Methyl-4-amino-5-hydroxymethylpyrimidine diphosphate + ADP in the cytoplasm. phosphomethylpyrimidine kinase (EC 2.7.4.7), encoded by COBRAProtein321 [LCABL_RS03745].
- 2-Methyl-4-amino-5-hydroxymethylpyrimidine diphosphate + 4 Methyl 5 2 phosphoethyl thiazole + H+ → Diphosphate + Thiamin monophosphate in the cytoplasm. thiamine phosphate diphosphorylase (EC 2.5.1.3), encoded by COBRAProtein665 [LCABL_RS01570].
- ATP + Thiamin monophosphate ⇌ ADP + Thiamine diphosphate in the cytoplasm. ATP thiamin phosphate phosphotransferase (EC 2.7.4.16), encoded by COBRAProtein438 [LCABL_RS06175].
- H2O + Thiamine diphosphate → H+ + Phosphate + Thiamin monophosphate in the cytoplasm. Thiamin diphosphate phosphohydrolase (EC 3.6.1.15), encoded by COBRAProtein587 [LCABL_RS10940].
- S-Adenosyl-L-methionine + Dethiobiotin + Reduced ferredoxin + [2Fe-2S] iron-sulfur cluster → Biotin + 5'-Deoxyadenosine + Oxidized ferredoxin + H+ + L-Methionine + [2Fe-1S] desulfurated iron-sulfur cluster in the cytoplasm. Biotin synthase (EC 2.8.1.6), encoded by COBRAProtein121 [LCABL_RS00620] and COBRAProtein122 [LCABL_RS09585].
- ATP + Biotin + H+ → Biotinyl 5 AMP + Diphosphate in the cytoplasm. biotin-[acetyl-CoA-carboxylase] ligase (EC 6.3.4.15), encoded by COBRAProtein120 [LCABL_RS04320].
- Apo carboxylase + Biotinyl 5 AMP ⇌ AMP + Holo-carboxylase in the cytoplasm. Biotinyl-5'-AMP:apo-[carboxylase] ligase (AMP-forming) (EC 6.3.4.15), encoded by COBRAProtein120 [LCABL_RS04320].
- Biocyt c + H2O ⇌ Biotin + L-Lysine in the cytoplasm. N6 D Biotinyl L lysine amidohydrolase (EC 3.5.1.12), encoded by COBRAProtein490 [LCABL_RS06850].
- H+ + NADPH + Riboflavin → NADP+ + Reduced riboflavin in the cytoplasm. flavin reductase (EC 1.5.1.30), encoded by COBRAProtein206 [LCABL_RS06725].
- H+ + NADH + Riboflavin → NAD+ + Reduced riboflavin in the cytoplasm. flavin reductase (EC 1.5.1.30), encoded by COBRAProtein206 [LCABL_RS06725].
- 5-Formyltetrahydrofolate + ATP → ADP + 5,10-Methenyltetrahydrofolate + Phosphate in the cytoplasm. 5-formyltetrahydrofolate cyclo-ligase (EC 6.3.3.2), encoded by COBRAProtein223 [LCABL_RS03950].
- 5-Methyltetrahydropteroyltri-L-glutamate + L-Homocysteine → L-Methionine + Tetrahydropteroyltri-L-glutamate in the cytoplasm. 5-methyltetrahydropteroyltriglutamate-homocysteine S-methyltransferase (EC 2.1.1.14), encoded by COBRAProtein381 [LCABL_RS03365].
- ATP + NAD+ → ADP + H+ + NADP+ in the cytoplasm. NAD kinase (EC 2.7.1.23), encoded by COBRAProtein383 [LCABL_RS05010].
- ATP + (R)-Pantothenate → D-4'-Phosphopantothenate + ADP + H+ in the cytoplasm. pantothenate kinase (EC 2.7.1.33), encoded by COBRAProtein439 [LCABL_RS10505].
- D-4'-Phosphopantothenate + CTP + L-Cysteine → N-((R)-4-Phosphopantothenoyl)-L-cysteine + CDP + H+ + Phosphate in the cytoplasm. phosphopantothenate-cysteine ligase (EC 6.3.2.5), encoded by COBRAProtein441 [LCABL_RS09000].
- N-((R)-4-Phosphopantothenoyl)-L-cysteine + H+ → CO2 + Pantetheine 4'-phosphate in the cytoplasm. phosphopantothenoylcysteine decarboxylase (EC 4.1.1.36), encoded by COBRAProtein441 [LCABL_RS09000].
- ATP + H+ + Pantetheine 4'-phosphate ⇌ Dephospho-CoA + Diphosphate in the cytoplasm. pantetheine-phosphate adenylyltransferase (EC 2.7.7.3), encoded by COBRAProtein467 [LCABL_RS07560].
- ATP + Dephospho-CoA → ADP + CoA + H+ in the cytoplasm. dephospho-CoA kinase (EC 2.7.1.24), encoded by COBRAProtein184 [LCABL_RS09410].
- D-4'-Phosphopantothenate + ATP + L-Cysteine → N-((R)-4-Phosphopantothenoyl)-L-cysteine + AMP + H+ + Diphosphate in the cytoplasm. (R)-4'-Phosphopantothenate:L-cysteine ligase (EC 6.3.2.5), encoded by COBRAProtein441 [LCABL_RS09000].
- ATP + Pyridoxamine → ADP + H+ + Pyridoxamine 5'-phosphate in the cytoplasm. pyridoxal kinase (Pyridoxamine) (EC 2.7.1.35), encoded by COBRAProtein472 [LCABL_RS03355].
- H2O + O2 + Pyridoxamine 5'-phosphate → Hydrogen peroxide + Ammonium + Pyridoxal 5'-phosphate in the cytoplasm. pyridoxamine 5-phosphate oxidase (EC 1.4.3.5), encoded by COBRAProtein684 [LCABL_RS00935] or COBRAProtein685 [LCABL_RS01800] or COBRAProtein686 [LCABL_RS06355].
- ATP + Pyridoxal → ADP + 2 H+ + Pyridoxal 5'-phosphate in the cytoplasm. pyridoxal kinase (Pyridoxal) (EC 2.7.1.35), encoded by COBRAProtein472 [LCABL_RS03355].
- ATP + Riboflavin → ADP + flavin mononucleotide + H+ in the cytoplasm. riboflavin kinase (EC 2.7.1.26), encoded by COBRAProtein209 [LCABL_RS08710].
- ATP + flavin mononucleotide + H+ → FAD + Diphosphate in the cytoplasm. FMN adenylyltransferase (EC 2.7.7.2), encoded by COBRAProtein209 [LCABL_RS08710].
- flavin mononucleotide + H+ + NADH → Reduced FMN + NAD+ in the cytoplasm. FMN reductase (EC 1.5.1.42), encoded by COBRAProtein210 [LCABL_RS12600].
- Reduced FMN + NAD+ ⇌ flavin mononucleotide + 2 H+ + NADH in the cytoplasm. NADH:flavin oxidoreductase (EC 1.5.1.42), encoded by COBRAProtein210 [LCABL_RS12600].
- flavin mononucleotide + H+ + NADPH → Reduced FMN + NADP+ in the cytoplasm. FMN reductase (NADPH) (EC 1.5.1.38), encoded by COBRAProtein206 [LCABL_RS06725].
- ATP + Thiamin → AMP + H+ + Thiamine diphosphate in the cytoplasm. thiamine diphosphokinase (EC 2.7.6.2), encoded by COBRAProtein506 [LCABL_RS08960].
- D-Erythrose 4-phosphate + H2O + NAD+ → 4-Phospho-D-erythronate + 2 H+ + NADH in the cytoplasm. erythrose-4-phosphate dehydrogenase (EC 1.2.1.72), encoded by COBRAProtein248 [LCABL_RS05560].
- 5 Amino 6 5 phosphoribitylamino uracil + H2O → 4 1 D Ribitylamino 5 aminouracil + Phosphate in the cytoplasm. pyrimidine phosphatase (EC 3.1.3.-), encoded by COBRAProtein550 [LCABL_RS14975].
- Adenylyl-[sulfur-carrier protein] + [2Fe-2S] iron-sulfur cluster ⇌ Thiocarboxy-[sulfur-carrier protein] in the cytoplasm. [enzyme]-S-sulfanyl-L-cysteine:adenylyl-[sulfur-carrier protein] sulfurtransferase (EC 2.8.1.4), encoded by COBRAProtein378 [LCABL_RS07230].
- H+ + Menaquinone 7 + NADPH ⇌ fs_mqn3 + Menaquinol 7 + NADP+ in the cytoplasm. NAD(P)H dehydrogenase (quinone) (EC 1.6.5.2), encoded by COBRAProtein558 [LCABL_RS03725].
- 3-keto-L-gulonate-6-phosphate + H+ → CO2 + L-Xylulose 5-phosphate in the cytoplasm. 3-dehydro-L-gulonate-6-phosphate carboxy-lyase (EC 4.1.1.85), encoded by COBRAProtein583 [LCABL_RS02220].
- H+ + Malonyl acyl carrier protein + Malonyl-CoA methyl ester → CO2 + CoA + 3-Oxo-glutaryl-[acyl-carrier protein] methyl ester in the cytoplasm. 3-Oxo-glutaryl-[ACP] methyl ester synthase (EC 1.1.1.100), encoded by COBRAProtein34 [LCABL_RS11195].
- H+ + NADPH + 3-Oxo-glutaryl-[acyl-carrier protein] methyl ester → 3-Hydroxyglutaryl-[acyl-carrier protein] methyl ester + NADP+ in the cytoplasm. 3-Oxo-glutaryl-[ACP] methyl ester reductase (EC 1.1.1.100), encoded by COBRAProtein33 [LCABL_RS11200] or COBRAProtein32 [LCABL_RS10915].
- 3-Hydroxyglutaryl-[acyl-carrier protein] methyl ester → Enoylglutaryl-[acyl-carrier protein] methyl ester + H2O in the cytoplasm. 3-Oxo-glutaryl-[ACP] methyl ester dehydratase (EC 4.2.1.59), encoded by COBRAProtein28 [LCABL_RS11185].
- Enoylglutaryl-[acyl-carrier protein] methyl ester + H+ + NADH → Glutaryl-[acyl-carrier protein] methyl ester + NAD+ in the cytoplasm. Enoylglutaryl-[ACP] methyl ester reductase (EC 1.3.1.9), encoded by COBRAProtein192 [LCABL_RS11210].
- Glutaryl-[acyl-carrier protein] methyl ester + H+ + Malonyl acyl carrier protein → acyl carrier protein + CO2 + 3-Oxo-pimeloyl-[acyl-carrier protein] methyl ester in the cytoplasm. 3-Oxo-pimeloyl-[ACP] methyl ester synthase (EC 2.3.1.41), encoded by COBRAProtein34 [LCABL_RS11195].
- acyl carrier protein + H2O → apoprotein + H+ + Pantetheine 4'-phosphate in the cytoplasm. acyl carrier protein phosphodiesterase (EC 3.1.4.14), encoded by COBRAProtein57 [LCABL_RS13320]. Closed in the default model.
- apoprotein + CoA → acyl carrier protein + H+ + Adenosine 3',5'-bisphosphate in the cytoplasm. acyl-carrier protein synthase (EC 2.7.8.7), encoded by (COBRAProtein58 [LCABL_RS08930] and COBRAProtein57 [LCABL_RS13320]) or (COBRAProtein59 [LCABL_RS11215] and COBRAProtein57 [LCABL_RS13320]).
- H+ + NADPH + 3-Oxo-pimeloyl-[acyl-carrier protein] methyl ester → 3-Hydroxypimeloyl-[acyl-carrier protein] methyl ester + NADP+ in the cytoplasm. 3-Oxo-pimeloyl-[ACP] methyl ester reductase (EC 1.1.1.100), encoded by COBRAProtein33 [LCABL_RS11200] or COBRAProtein32 [LCABL_RS10915].
- 3-Hydroxypimeloyl-[acyl-carrier protein] methyl ester → Enoylpimeloyl-[acyl-carrier protein] methyl ester + H2O in the cytoplasm. 3-Oxo-pimeloyl-[ACP] methyl ester dehydratase (EC 4.2.1.59), encoded by COBRAProtein28 [LCABL_RS11185].
- Enoylpimeloyl-[acyl-carrier protein] methyl ester + H+ + NADH → NAD+ + Pimeloyl-[acyl-carrier protein] methyl ester in the cytoplasm. Enoylpimeloyl-[ACP] methyl ester reductase (EC 1.3.1.9), encoded by COBRAProtein192 [LCABL_RS11210].
- ATP + Pyridoxine ⇌ ADP + H+ + Pyridoxine phosphate in the cytoplasm. ATP:pyridoxine 5'-phosphotransferase (EC 2.7.1.35), encoded by COBRAProtein472 [LCABL_RS03355].
- ATP + N_Ribosylnicotinamide ⇌ ADP + H+ + NMN in the cytoplasm. ATP N ribosylnicotinamide 5 phosphotransferase (EC 2.7.1.22), encoded by COBRAProtein209 [LCABL_RS08710].
- ATP + H+ + NMN → NAD+ + Diphosphate in the cytoplasm. ATP nicotinamide nucleotide adenylyltransferase (EC 2.7.7.1), encoded by COBRAProtein390 [LCABL_RS09310].
- H2O + NAD+ → ADPribose + H+ + Nicotinamide in the cytoplasm. NAD nucleosidase (EC 3.2.2.5), no gene assigned.
- H2O + Nicotinamide ⇌ Nicotinate + Ammonium in the cytoplasm. nicotinamidase (EC 3.5.1.19), no gene assigned.
- H+ + Nicotinate + 5-Phospho-alpha-D-ribose 1-diphosphate → Nicotinate D-ribonucleotide + Diphosphate in the cytoplasm. NAPRTase (EC 2.4.2.11), encoded by COBRAProtein385 [LCABL_RS09885].
- ATP + H+ + Nicotinate D-ribonucleotide → Deamino-NAD+ + Diphosphate in the cytoplasm. nicotinate-nucleotide adenylyltransferase (EC 2.7.7.18), encoded by COBRAProtein390 [LCABL_RS09310].
- ATP + Deamino-NAD+ + Ammonium → AMP + H+ + NAD+ + Diphosphate in the cytoplasm. NAD synthase (nh4) (EC 6.3.1.5), encoded by COBRAProtein384 [LCABL_RS09875].
- ATP + Deamino-NAD+ + L-Glutamine + H2O → AMP + L-Glutamate + H+ + NAD+ + Diphosphate in the cytoplasm. NAD synthase (glutamine-hydrolysing) (EC 6.3.5.1), encoded by COBRAProtein384 [LCABL_RS09875].
- ATP + H2O + Nicotinate + 5-Phospho-alpha-D-ribose 1-diphosphate → ADP + Nicotinate D-ribonucleotide + Phosphate + Diphosphate in the cytoplasm. nicotinic acid mononucleotide pyrophosphorylase (EC 2.4.2.11), encoded by COBRAProtein385 [LCABL_RS09885].
- 2-Amino-4-hydroxy-6-D-erythro-1,2,3-trihydroxypropyl-7,8-dihydropteridine → 2-Amino-4-hydroxy-6-hydroxymethyl-7,8-dihydropteridine + Glycolaldehyde in the cytoplasm. dihydroneopterin aldolase (EC 4.1.2.25), encoded by COBRAProtein634 [LCABL_RS03430] or COBRAProtein633 [LCABL_RS02450].
- H2O + Thiamin → 4-Amino-5-hydroxymethyl-2-methylpyrimidine + 4 Methyl 5 2 hydroxyethyl thiazole + H+ in the cytoplasm. thiaminase (EC 3.5.99.2), encoded by COBRAProtein664 [LCABL_RS01555].
- 4 Methyl 5 2 hydroxyethyl thiazole + ATP → 4 Methyl 5 2 phosphoethyl thiazole + ADP + H+ in the cytoplasm. hydroxyethylthiazole kinase (EC 2.7.1.50), encoded by COBRAProtein652 [LCABL_RS01565].
- GTP + H2O → 2-Amino-4-hydroxy-6-erythro-1,2,3-trihydroxypropyl-dihydropteridine-triphosphate + Formate + H+ in the cytoplasm. GTP cyclohydrolase I (EC 3.5.4.16), encoded by COBRAProtein691 [LCABL_RS08645].
- ATP + Formate + thglu3 → 10fthglu3 + ADP + Phosphate in the cytoplasm. formate-folylpolyglutamate ligase (EC 6.3.4.3), encoded by COBRAProtein204 [LCABL_RS08220].

Genes: COBRAProtein48, COBRAProtein57, COBRAProtein58, COBRAProtein59, COBRAProtein63, COBRAProtein64, COBRAProtein79, COBRAProtein80, COBRAProtein120, COBRAProtein121, COBRAProtein122, COBRAProtein174, COBRAProtein175, COBRAProtein184, COBRAProtein204, COBRAProtein206, COBRAProtein208, COBRAProtein209, COBRAProtein210, COBRAProtein223, COBRAProtein249, COBRAProtein252, COBRAProtein55, COBRAProtein321, COBRAProtein365, COBRAProtein381, COBRAProtein383, COBRAProtein384, COBRAProtein385, COBRAProtein390, COBRAProtein439, COBRAProtein441, COBRAProtein467, COBRAProtein472, COBRAProtein506, COBRAProtein192, COBRAProtein248, COBRAProtein550, COBRAProtein378, COBRAProtein558, COBRAProtein583, COBRAProtein368, COBRAProtein28, COBRAProtein33, COBRAProtein32, COBRAProtein34, COBRAProtein587, COBRAProtein490, COBRAProtein438, COBRAProtein634, COBRAProtein633, COBRAProtein647, COBRAProtein652, COBRAProtein664, COBRAProtein665, COBRAProtein684, COBRAProtein685, COBRAProtein686, COBRAProtein691